Metagenomics reveals differences in microbial composition and metabolic functions in the rumen of dairy cows with different residual feed intake
Metagenomics reveals differences in microbial composition and metabolic functions in the rumen of dairy cows with different residual feed intake. Yunyi Xie, et al. Anim Microbiome. 2022;4:19. PMC8902708, F6

Microbial functions and species involved in carbohydrate metabolism, energy metabolism and other processes in the rumen of the cows with high (HRFI) and low residual feed intake (LRFI). Among the genes encoding enzymes involved in the fructose and mannose metabolism pathway, 8 genes tended to be more abundant in the HRFI cows. In the glycolysis pathway, the abundance of 4 genes tended to be higher in the HRFI cows (P < 0.10), and 1 gene was more abundant in the HRFI cows (P = 0.03). In the pentose phosphate pathway, 2 genes tended to be more abundant in the HRFI group (P < 0.10), and 5 genes were enriched in the HRFI group (P < 0.05). Three genes involved in quorum sensing pathways, and 6 genes involved in methane metabolism were significantly enriched in the HRFI cows. In the butyrate metabolism pathway, 4 genes tended to be more abundant in HRFI cows (P < 0.10), and 3 genes related to butyrate production were significantly enriched in HRFI cows (P < 0.05). The blue text represents the genes or metabolites enriched in HRFI cows, and the red (orange) text indicates the genes or metabolites enriched or tended to be enriched in LRFI cows. The text in brackets under the gene name is HRFI/LRFI fold change of gene. The text over the arrow is the gene code. Inside the pink rectangles are the microorganisms that play an important role in the pathway
